Calvin cycle in Rhodopseudomonas palustris (strain HaA2)

Class: Carbohydrate biosynthesis

Member: Fructose-1,6-bisphosphatase class 1, gene fbp (RPB_0947), UniProt Q2J1K3, EC 3.1.3.11
  beta-D-fructose 1,6-bisphosphate + H2O = beta-D-fructose 6-phosphate + phosphate [RHEA:11064]
  Cofactors: Mg(2+)
  Location: Cytoplasm
  Evidence for the pathway: by sequence model
